Caption: Cisplatin (CDDP) enters cell by Ctr1 or diffusion and leads to DNA damage and cell death. Cisplatin resistance may evolve through the following pathways: A) cisplatin can be pumped out of the cell by ATP7B. B) Nucleotide excision repair pathway (NER) and C) PARP repair of DNA damage. D) Aurora kinases may protect cells against chemotherapy by blocking apoptosis; E) ECM produces favorable changes in tumor microenvironment that inhibit chemotherapy-induced apoptosis
Paper: Novel Strategies for Reversing Platinum Resistance. Mian M.K. Shahzad, et al. Drug Resist Updat. ;12(6):148-152. PMC2789192, Fig. 1
Pathway figure: Novel Strategies for Reversing Platinum Resistance
